EC 1.14.11.25: mugineic-acid 3-dioxygenase

Reaction catalysed:
- mugineate + 2-oxoglutarate + O2 = 3-epihydroxymugineate + succinate + CO2 + H(+)
- 2'-deoxymugineate + 2-oxoglutarate + O2 = 3-epihydroxy-2'-deoxymugineate + succinate + CO2 + H(+)
Other names: IDS2
Class: Oxidoreductases (EC 1.-.-.-) > Acting on paired donors, with incorporation or reduction of molecular oxygen. The oxygen incorporated need not be derived from O2 (EC 1.14.-.-) > With 2-oxoglutarate as one donor, and incorporation of one atom each of oxygen into both donors (EC 1.14.11.-)
Rhea reactions: mugineate + 2-oxoglutarate + O2 = 3-epihydroxymugineate + succinate + CO2 + H(+) (RHEA:14509); 2'-deoxymugineate + 2-oxoglutarate + O2 = 3-epihydroxy-2'-deoxymugineate + succinate + CO2 + H(+) (RHEA:20065)
Cofactors recorded on its proteins: Fe(2+) (1), L-ascorbate (1)

Swiss-Prot proteins (1 in 1 organisms):
- Hordeum vulgare (Barley): IDS2 (Q40061)
